Pathway figure: Proposed mechanism by which NUF2 promotes GBM cell proliferation, invasion, and migration through the Beta-catenin signaling pathway
Paper: Uncovering novel functions of NUF2 in glioblastoma and MRI-based expression prediction. Rong-de Zhong, et al. Sci Rep. 2025;15(NA). PMC12402350, F7
Possible Homo sapiens genes, matched automatically to the figure's text: NUF2, GSK3B, CTNNB1, MMP9
Possible Mus musculus genes, matched automatically to the figure's text: Nuf2, Gsk3b, Ctnnb1, Mmp9

Caption: Schematic representation of the proposed mechanism by which NUF2 promotes GBM cell proliferation, invasion, and migration through the β-catenin signaling pathway. NUF2 upregulates β-catenin and MMP9 expression, leading to enhanced cell proliferation and invasion
